Ticam2 (MGI:MGI:3040056)
Organism: Mus musculus
Type: Gene Ontology causal activity model

Annotated activities:
- Ticam2 has interleukin-1 receptor binding [sequence orthology: PMID 12721283]
- Ticam2 acts causally upstream of or within regulation of canonical NF-kappaB signal transduction [sequence orthology: PMID 12721283]
- Ticam2 acts causally upstream of or within regulation of cytokine production [mutant phenotype: PMID 14556004]
- Ticam2 acts causally upstream of or within not regulation of interferon-beta production [sequence orthology: PMID 12721283]
- Ticam2 acts causally upstream of or within defense response to virus [mutant phenotype: PMID 25268627]
- Ticam2 has protein heterodimerization activity [sequence orthology: PMID 12721283]
Other statements:
- Ticam2 (part of interleukin-1 receptor complex) [sequence orthology: PMID 12721283]